Text mining of the figure suggests these Homo sapiens genes: NPY, TRPV1, TRPA1

Caption: Nerve injury sensitizes a pronociceptive signaling pathway that is tonically silenced by endogenous pain inhibitory NPY-Y1 activity: NMDAR → AC1 → TRPA1/V1. In this model, a Y1 receptor antagonist or NPY knockdown suppresses NPY-Y1, leading to disinhibition of pronociceptive neurotransmitter release, spinal neuron excitability and, ultimately, pain. Line Arrows denote activation/production; Line Dot denotes inhibition.
Paper: Neuropeptide Y tonically inhibits an NMDAR→AC1→TRPA1/TRPV1 mechanism of the affective dimension of chronic neuropathic pain. Weisi Fu, et al. Neuropeptides. ;80:102024-102024. PMC7456540, F8
Pathway figure: Working hypotheses of two opposing mechanisms that concomitantly drive and silence nerve injury-induced latent sensitization
